Kinetic measurements of one enzymatic reaction
Schizosaccharomyces pombe: 6,7-dimethyl-8-ribityllumazine synthase (EC 2.5.1.78), rib4 (Q9UUB1). Source: Biosynthesis of riboflavin: 6,7-dimethyl-8-ribityllumazine synthase of Schizosaccharomyces pombe (PMID 11856310).
  - forward direction

Reaction: Riboflavin + Lumazine synthase <-> Enzyme-ligand complex (SABIO-RK)